7-ketolithocholic acid
Homo sapiens, Comparative Toxicogenomics Database, MeSH C023020

Interactions in context:
- HSD11B1 protein results in increased reduction of 7-ketolithocholic acid (PMID 21453287)
- [HSD11B1 protein results in increased reduction of 7-ketolithocholic acid] which results in increased chemical synthesis of Chenodeoxycholic Acid (PMID 21453287)
- [HSD11B1 protein results in increased reduction of 7-ketolithocholic acid] which results in increased chemical synthesis of Ursodeoxycholic Acid (PMID 21453287)
